4-hydroxyphenylethanol
Rattus norvegicus, Comparative Toxicogenomics Database, MeSH C011867

Interactions in context:
- 4-hydroxyphenylethanol inhibits the reaction [Streptozocin results in increased activity of G6PC1 protein] (PMID 25641191)
- 4-hydroxyphenylethanol inhibits the reaction [Streptozocin results in decreased activity of G6PD protein] (PMID 25641191)
- 4-hydroxyphenylethanol inhibits the reaction [Streptozocin results in decreased expression of INS1 protein] (PMID 25641191)

Effects on cell and tissue processes:
- 4-hydroxyphenylethanol inhibits the reaction [Streptozocin results in increased glycogen phosphorylase activity], in Liver (PMID 25641191)
- 4-hydroxyphenylethanol inhibits the reaction [Streptozocin results in decreased glycogen (starch) synthase activity], in Liver (PMID 25641191)
- 4-hydroxyphenylethanol inhibits the reaction [Streptozocin results in decreased hexokinase activity], in Liver (PMID 25641191)
- 4-hydroxyphenylethanol inhibits the reaction [Streptozocin results in decreased hexokinase activity], in Kidney (PMID 25641191)
- 4-hydroxyphenylethanol inhibits the reaction [Streptozocin results in increased phosphoenolpyruvate carboxykinase activity], in Liver (PMID 25641191)
- 4-hydroxyphenylethanol inhibits the reaction [Streptozocin results in increased phosphoenolpyruvate carboxykinase activity], in Kidney (PMID 25641191)
